EC 2.6.1.1: aspartate transaminase (BRENDA) (part 8 of 8)

Protein in Xenopus laevis: got1.S (Q7ZTK9) [Bourdelas 2009]
Function in Xenopus laevis: physiological function (involved in liver glyceroneogenesis) [Bourdelas 2009]
Expression in Xenopus laevis: down-regulated (no expression at gastruala and neurula stage, low expression in somites at end of neurulation or early tail-bud stage) [Bourdelas 2009]; up-regulated (high expression after neurulation in somites) [Bourdelas 2009]
Source tissue in Xenopus laevis: embryo [Bourdelas 2009]; heart [Bourdelas 2009]; larva [Bourdelas 2009]; pronephros (pronephric duct) [Bourdelas 2009]; somite [Bourdelas 2009]; tailbud stage [Bourdelas 2009]
Names used in Xenopus laevis: aspartate aminotransferase [Bourdelas 2009]

Protein in Avena sativa: 2 isozymes; var. Lodi [Reed 1975]
Natural substrates and products in Avena sativa: L-aspartate + 2-oxoglutarate -> oxaloacetate + L-glutamate [Reed 1975]
Specific activity in Avena sativa: 120 µmol/min/mg [Reed 1975]
Localisation in Avena sativa: chloroplast (only form I occurs in chloroplast enriched fraction) [Reed 1975]; mitochondrion (form I and II occurs in chloroplast-enriched fraction) [Reed 1975]
Source tissue in Avena sativa: seedling [Reed 1975]
Molecular weight in Avena sativa: 130000 Da (sedimentation equilibrium centrifugation) [Reed 1975]
pH optimum in Avena sativa: 7.5 [Reed 1975]
Temperature optimum in Avena sativa: 30 °C (assay at) [Reed 1975]
Purification in Avena sativa: isoenzyme I and II [Reed 1975]

Protein in Staphylococcus aureus: studied in [Seetharamappa 2007]
Substrates and products in Staphylococcus aureus: L-aspartate + 2-oxoglutarate -> oxaloacetate + L-glutamate [Seetharamappa 2007]
Subunits in Staphylococcus aureus: dimer [Seetharamappa 2007]
Molecular weight in Staphylococcus aureus: 48170 Da [Seetharamappa 2007]
pI in Staphylococcus aureus: 5.25 [Seetharamappa 2007]
Crystal structure in Staphylococcus aureus: hanging drop vapour diffusion and sitting drop vapour diffusion using 23.6% (w/v) PEG 4000, 0.1 M HEPES pH 8.0 [Seetharamappa 2007]
Cloning in Staphylococcus aureus: expressed in Escherichia coli BL21 (DE3) cells [Seetharamappa 2007]
Purification in Staphylococcus aureus: nickel Sepharose 6 fast flow chromatography and S-75 gel filtration [Seetharamappa 2007]
Names used in Staphylococcus aureus: aspartate/tyrosine/phenylalanine pyridoxal-5'-phosphate-dependent aminotransferase [Seetharamappa 2007]; Sar2028 [Seetharamappa 2007]

Protein in Alloteropsis semialata / Alloteropsis semialata subsp. eckloniana / Atriplex prostrata / Atriplex rosea / Dichanthelium clandestinum / Flaveria bidentis / Flaveria robusta / Panicum virgatum / Setaria italica / Setaria viridis / Sorghum bicolor / Tarenaya hassleriana / Zea mays: studied in [Schlueter 2019]
Natural substrates and products in Alloteropsis semialata / Alloteropsis semialata subsp. eckloniana / Atriplex prostrata / Atriplex rosea / Dichanthelium clandestinum / Flaveria bidentis / Flaveria robusta / Panicum virgatum / Setaria italica / Setaria viridis / Sorghum bicolor / Tarenaya hassleriana / Zea mays: L-aspartate + 2-oxoglutarate <=> oxaloacetate + L-glutamate [Schlueter 2019]
Cofactors in Alloteropsis semialata / Alloteropsis semialata subsp. eckloniana / Atriplex prostrata / Atriplex rosea / Dichanthelium clandestinum / Flaveria bidentis / Flaveria robusta / Panicum virgatum / Setaria italica / Setaria viridis / Sorghum bicolor / Tarenaya hassleriana / Zea mays: pyridoxal 5'-phosphate [Schlueter 2019]
Localisation in Alloteropsis semialata / Alloteropsis semialata subsp. eckloniana / Atriplex prostrata / Atriplex rosea / Dichanthelium clandestinum / Flaveria bidentis / Flaveria robusta / Panicum virgatum / Setaria italica / Setaria viridis / Sorghum bicolor / Tarenaya hassleriana / Zea mays: cytoplasm [Schlueter 2019]; mitochondrion [Schlueter 2019]; plastid [Schlueter 2019]
Source tissue in Alloteropsis semialata / Alloteropsis semialata subsp. eckloniana / Atriplex prostrata / Atriplex rosea / Dichanthelium clandestinum / Flaveria bidentis / Flaveria robusta / Panicum virgatum / Setaria italica / Setaria viridis / Sorghum bicolor / Tarenaya hassleriana / Zea mays: leaf [Schlueter 2019]
Names used in Alloteropsis semialata / Alloteropsis semialata subsp. eckloniana / Atriplex prostrata / Atriplex rosea / Dichanthelium clandestinum / Flaveria bidentis / Flaveria robusta / Panicum virgatum / Setaria italica / Setaria viridis / Sorghum bicolor / Tarenaya hassleriana / Zea mays: Asp AT [Schlueter 2019]; aspartate aminotransferase [Schlueter 2019]; aspartate AT [Schlueter 2019]

Protein in Amaranthus caudatus: i.e. Amaranthus edulis [Schlueter 2019]
Natural substrates and products in Amaranthus caudatus: L-aspartate + 2-oxoglutarate <=> oxaloacetate + L-glutamate [Schlueter 2019]
Cofactors in Amaranthus caudatus: pyridoxal 5'-phosphate [Schlueter 2019]
Localisation in Amaranthus caudatus: cytoplasm [Schlueter 2019]; mitochondrion [Schlueter 2019]; plastid [Schlueter 2019]
Source tissue in Amaranthus caudatus: leaf [Schlueter 2019]
Names used in Amaranthus caudatus: Asp AT [Schlueter 2019]; aspartate aminotransferase [Schlueter 2019]; aspartate AT [Schlueter 2019]

Protein in Sorghum bicolor subsp. drummondii: Sudan grass [El Omari 2020]
Natural substrates and products in Sorghum bicolor subsp. drummondii: L-aspartate + 2-oxoglutarate <=> oxaloacetate + L-glutamate [El Omari 2020]
Localisation in Sorghum bicolor subsp. drummondii: plastid [El Omari 2020]
Source tissue in Sorghum bicolor subsp. drummondii: bundle sheath cell [El Omari 2020]; leaf [El Omari 2020]; mesophyll cell [El Omari 2020]
Subunits in Sorghum bicolor subsp. drummondii: x * 45000, SDS-PAGE [El Omari 2020]
Names used in Sorghum bicolor subsp. drummondii: AAT [El Omari 2020]; aspartate aminotransferase [El Omari 2020]; PT-AAT (the bifunctional enzyme is implicated not only in the aspartate aminotransferase activity but also characterized by a prephenate aminotransferase activity) [El Omari 2020]

Protein in Thermus thermophilus HB8 / ATCC 27634 / DSM 579: studied in [Okamoto 1996]; aspC (Q56232) [Nobe 1998]; HB8 [Ktasura 2004]
Natural substrates and products in Thermus thermophilus HB8 / ATCC 27634 / DSM 579: L-aspartate + 2-oxoglutarate -> oxaloacetate + L-glutamate [Okamoto 1996, Nobe 1998]
Substrates and products in Thermus thermophilus HB8 / ATCC 27634 / DSM 579: L-aspartate + 2-oxoglutarate <=> oxaloacetate + L-glutamate [Okamoto 1996]; L-alanine + 2-oxoglutarate <=> pyruvate + L-glutamate [Nobe 1998]; L-aspartate + 2-oxoglutarate <=> oxaloacetate + L-glutamate (enzyme can also act on neutral amino acid substrates due to a substrate-binding pocket with a more flexible conformation, Lys109 is the major determinant for the acidic substrate specificity) [Nobe 1998]; L-aspartate + 2-oxoglutarate -> oxaloacetate + L-glutamate [Ktasura 2004]; L-glutamate + 2-oxoglutarate -> 2-oxoglutarate + L-glutamate [Ktasura 2004]

Protein in Crassostrea gigas: aspC (Q4LDF8) (fragment) [Boutet 2005]
Substrates and products in Crassostrea gigas: L-aspartate + 2-oxoglutarate -> oxaloacetate + L-glutamate [Boutet 2005]
Localisation in Crassostrea gigas: cytosol [Boutet 2005]
Source tissue in Crassostrea gigas: digestive gland [Boutet 2005]
Molecular weight in Crassostrea gigas: 45300 Da (calculated from sequence of cDNA) [Boutet 2005]
Names used in Crassostrea gigas: AAT [Boutet 2005]; aspartate aminotransferase [Boutet 2005]; AST [Boutet 2005]; GOT [Boutet 2005]

Protein in Methanothermobacter thermautotrophicus SF-4: studied in [Tanaka 1992, Tanaka 1990]
Natural substrates and products in Methanothermobacter thermautotrophicus SF-4: L-aspartate + 2-oxoglutarate -> oxaloacetate + L-glutamate [Tanaka 1992, Tanaka 1990]
Substrates and products in Methanothermobacter thermautotrophicus SF-4: L-cysteine + 2-oxoglutarate -> 3-mercaptopyruvate + L-glutamate [Tanaka 1992]; L-glutamate + 2-oxoglutarate -> 2-oxoglutarate + L-glutamate [Tanaka 1992]; L-aspartate + 2-oxoglutarate -> oxaloacetate + L-glutamate (25.2% of the activity with glutamate) [Tanaka 1990]; L-cysteine sulfinic acid + 2-oxoglutarate -> 2-oxo-3-sulfinopropionic acid + L-glutamate [Tanaka 1990]; L-glutamate + 2-oxoglutarate -> 2-oxoglutarate + L-glutamate (L-glutamate is best amino acid donor) [Tanaka 1990]; substrate specificity [Tanaka 1990]

Protein in Gynandropsis gynandra: studied in [Schlueter 2019]
Natural substrates and products in Gynandropsis gynandra: L-aspartate + 2-oxoglutarate <=> oxaloacetate + L-glutamate [Schlueter 2019]
Cofactors in Gynandropsis gynandra: pyridoxal 5'-phosphate [Schlueter 2019]
Localisation in Gynandropsis gynandra: mitochondrion [Schlueter 2019]
Source tissue in Gynandropsis gynandra: leaf [Schlueter 2019]
Names used in Gynandropsis gynandra: Asp AT [Schlueter 2019]; aspartate aminotransferase [Schlueter 2019]; aspartate AT [Schlueter 2019]

Protein in Ruditapes philippinarum: clam, mollusca: Bivalvia [Blasco 1999]
Natural substrates and products in Ruditapes philippinarum: L-aspartate + 2-oxoglutarate -> oxaloacetate + L-glutamate [Blasco 1999]
Inhibitors (-) in Ruditapes philippinarum: no inhibition by Cd2+, Pb2+ and Cu2+ [Blasco 1999]
Source tissue in Ruditapes philippinarum: digestive gland [Blasco 1999]; foot [Blasco 1999]; gill [Blasco 1999]; soft body part [Blasco 1999]

Protein in Escherichia coli B / ATCC 11303: B [Yagi 1985, Yagi 1979]
Natural substrates and products in Escherichia coli B / ATCC 11303: L-aspartate + 2-oxoglutarate -> oxaloacetate + L-glutamate [Yagi 1985, Yagi 1979]
Substrates and products in Escherichia coli B / ATCC 11303: substrate specificity [Yagi 1985]; L-aspartate + 2-oxoglutarate -> oxaloacetate + L-glutamate (30% of the activity with glutamate) [Yagi 1979]; L-glutamate + 2-oxoglutarate -> 2-oxoglutarate + L-glutamate (L-glutamate is best amino acid donor) [Yagi 1979]; L-methionine + 2-oxoglutarate -> L-glutamate + 4-methylsulfanyl-2-oxobutyric acid (1.0% of the activity with glutamate) [Yagi 1979]; L-tyrosine + 2-oxoglutarate -> 3-(4-hydroxyphenyl)-2-oxopropionic acid + L-glutamate (1.5 of the activity with glutamate; product: i.e. 4-hydroxyphenylpyruvate) [Yagi 1979]

Protein in Oncorhynchus keta: studied in [Samsonova 2003]
Source tissue in Oncorhynchus keta: egg [Samsonova 2003]; larva [Samsonova 2003]
pH optimum in Oncorhynchus keta: succession of enzymes with different pH-optima takes place during ontogenesis, as well as stage specific changes in their activity [Samsonova 2003]; 6.8 (enzyme from eggs) [Samsonova 2003]; 7 (enzyme from larva) [Samsonova 2003]
Names used in Oncorhynchus keta: AsAT [Samsonova 2003]

Protein in Trichomonas vaginalis Bushby: Bushby strain [Lowe 1985]
Natural substrates and products in Trichomonas vaginalis Bushby: L-aspartate + 2-oxoglutarate -> oxaloacetate + L-glutamate [Lowe 1985]
Substrates and products in Trichomonas vaginalis Bushby: L-alanine + 2-oxoglutarate -> pyruvate + L-glutamate [Lowe 1985]; L-aspartate + 2-oxoglutarate <=> oxaloacetate + L-glutamate [Lowe 1985]; substrate specificity [Lowe 1985]; no activity with L-cysteine, L-isoleucine, L-leucine, L-valine, L-glutamine, glycine, L-ornithine, L-lysine, L-arginine [Lowe 1985]

Protein in Pseudomonas putida IFO 12996: studied in [Yagi 1976]
Natural substrates and products in Pseudomonas putida IFO 12996: L-aspartate + 2-oxoglutarate -> oxaloacetate + L-glutamate (enzyme plays the most important role in amino acid metabolism) [Yagi 1976]
Substrates and products in Pseudomonas putida IFO 12996: L-aspartate + 2-oxoglutarate -> oxaloacetate + L-glutamate (34% of the activity with glutamate) [Yagi 1976]; L-cysteine sulfinic acid + 2-oxoglutarate -> 2-oxo-3-sulfinopropionic acid + L-glutamate (21% of the activity with L-glutamate) [Yagi 1976]; L-glutamate + 2-oxoglutarate -> 2-oxoglutarate + L-glutamate (L-glutamate is best amino acid donor) [Yagi 1976]; substrate specificity [Yagi 1976]

Protein in Trypanosoma brucei brucei: Tb11.02.2740 (Q385Q9) [Abendroth 2015]
Cofactors in Trypanosoma brucei brucei: pyridoxal 5'-phosphate (bound to the active site via a Schiff base to a conserved lysine) [Abendroth 2015]
Variants in Trypanosoma brucei brucei: K237A (mutant still binds pyridoxal phosphate even in the absence of the tethering lysine) [Abendroth 2015]
Crystal structure in Trypanosoma brucei brucei: in open an closed conformation. Pyridoxal phosphate is covalently bound to Lys237 via a Schiff base. In mutant K237A, pyridoxal phosphate is clearly bound to the active site [Abendroth 2015]
Cloning in Trypanosoma brucei brucei: expression in Escherichia coli [Abendroth 2015]
Names used in Trypanosoma brucei brucei: Tb11.02.2740 [Abendroth 2015]

Protein in Sinorhizobium meliloti: aatA (Q02635) (bifunctional aspartate aminotransferase and aspartate:prephenate aminotransferase, EC 2.6.1.79) [Graindorge 2014]
Substrates and products in Sinorhizobium meliloti: oxaloacetate + L-glutamate -> L-aspartate + 2-oxoglutarate [Graindorge 2014]
KM in Sinorhizobium meliloti: 0.017 mM for oxaloacetate (pH 8.0, 30°C) [Graindorge 2014]
kcat in Sinorhizobium meliloti: 205 s-1 for oxaloacetate (pH 8.0, 30°C) [Graindorge 2014]
Names used in Sinorhizobium meliloti: aatA [Graindorge 2014]; aspartate aminotransferase A [Graindorge 2014]

Protein in Chlamydomonas reinhardtii 6145c: studied in [Lain-Guelbenzu 1990]
Natural substrates and products in Chlamydomonas reinhardtii 6145c: L-aspartate + 2-oxoglutarate -> oxaloacetate + L-glutamate [Lain-Guelbenzu 1990]
Substrates and products in Chlamydomonas reinhardtii 6145c: L-phenylalanine + 2-oxoglutarate -> 2-oxo-3-phenylpropionic acid + L-glutamate (low activity) [Lain-Guelbenzu 1990]; L-tyrosine + 2-oxoglutarate -> 3-(4-hydroxyphenyl)-2-oxopropionic acid + L-glutamate (low activity) [Lain-Guelbenzu 1990]; substrate specificity [Lain-Guelbenzu 1990]

Protein in Cupriavidus necator H16 / ATCC 23440 / NCIB 10442 / S-10-1: studied in [Mayer 2012]
Substrates and products in Cupriavidus necator H16 / ATCC 23440 / NCIB 10442 / S-10-1: 3-aminopropanesulfonate + 2-oxoglutarate -> ? (3-aminopropanesulfonate = homotaurine, lower activity compared to L-cysteate) [Mayer 2012]; L-cysteate + 2-oxoglutarate -> 3-sulfopyruvate + L-glutamate (L-cysteate = (R)-cysteate) [Mayer 2012]; L-cysteate + oxaloacetate -> ? [Mayer 2012]; L-cysteate + pyruvate -> ? [Mayer 2012]

Protein in Pseudomonas syringae: studied in [Sundareswaran 2010]
Function in Pseudomonas syringae: malfunction (a cold-sensitive mutant is generated by transposon mutagenesis. The mutated gene in CSM2 is identified as AAT. Complementation of AAT in CSM2 restores the original phenotype as in the wild-type cells) [Sundareswaran 2010]
Expression in Pseudomonas syringae: up-regulated (expression of AAT in Pseudomonas syringae is transiently enhanced when cells are shifted from 22 to 4°C) [Sundareswaran 2010]
Names used in Pseudomonas syringae: AAT [Sundareswaran 2010]; aspartate aminotransferase [Sundareswaran 2010]

Protein in Giardia intestinalis: A8B1V5 [Abendroth 2015]
Cofactors in Giardia intestinalis: pyridoxal 5'-phosphate (bound to the active site via a Schiff base to a conserved lysine) [Abendroth 2015]
Crystal structure in Giardia intestinalis: in open an closed conformation. Pyridoxal phosphate is covalently bound to the active site lysine via a Schiff base [Abendroth 2015]
Cloning in Giardia intestinalis: expression in Escherichia coli [Abendroth 2015]
Names used in Giardia intestinalis: GL50803_91056 [Abendroth 2015]

Protein in Leishmania major: Q4FX34 [Abendroth 2015]
Cofactors in Leishmania major: pyridoxal 5'-phosphate (bound to the active site via a Schiff base to a conserved lysine) [Abendroth 2015]
Crystal structure in Leishmania major: in open an closed conformation. Pyridoxal phosphate is covalently bound to the active site lysine via a Schiff base [Abendroth 2015]
Cloning in Leishmania major: expression in Escherichia coli [Abendroth 2015]
Names used in Leishmania major: AsAT [Abendroth 2015]

Protein in Ariopsis seemanni: studied in [Thyagarajan 2015]
Expression in Ariopsis seemanni: up-regulated (expression is upregulated in presence of copper. On 5-15 days post exposure, the concentration of copper directly correlates with the amount of enzyme in liver, gills, and muscles) [Thyagarajan 2015]
Source tissue in Ariopsis seemanni: gill [Thyagarajan 2015]; liver [Thyagarajan 2015]; muscle [Thyagarajan 2015]

Protein in Bacillus sp. (in: Bacteria) YM-2: studied in [Sung 1990]
Natural substrates and products in Bacillus sp. (in: Bacteria) YM-2: L-aspartate + 2-oxoglutarate -> oxaloacetate + L-glutamate [Sung 1990]
Substrates and products in Bacillus sp. (in: Bacteria) YM-2: L-cysteine sulfinic acid + 2-oxoglutarate => 2-oxo-3-sulfinopropionic acid + L-glutamate [Sung 1990]; L-tryptophan + 2-oxoglutarate -> 3-indole-2-oxopropionic acid + L-glutamate (0.1% of the activity with aspartate) [Sung 1990]

Protein in Mycobacterium tuberculosis H37Rv: aspB (P96847) [Saroj 2014]; Rv3722c (O69689) [Jansen 2020]
Natural substrates and products in Mycobacterium tuberculosis H37Rv: L-aspartate + 2-oxoglutarate -> oxaloacetate + L-glutamate [Jansen 2020]
Substrates and products in Mycobacterium tuberculosis H37Rv: kynurenine + 2-oxoglutarate -> ? [Jansen 2020]

Protein in Escherichia coli TY103: studied in [Adams 2005]
Substrates and products in Escherichia coli TY103: (2R,3R)-beta-chloroalanine + 2-mercaptoethanol -> 3-(2-hydroxyethyl)-cysteine + HCl (beta-substitution, reaction occurs with retention of stereochemistry) [Adams 2005]; (2R,3S)-beta-chloroalanine + 2-mercaptoethanol -> (2R,3S)-3-(2-hydroxyethyl)-cysteine + HCl [Adams 2005]

Protein in Phytophthora sojae: studied in [Wang 2016]
Function in Phytophthora sojae: physiological function (aspartate aminotransferase AAT3 is an infection-inducible expression gen. Silencing of AAT3 reduces Phytophthora sojae pathogenicity on soybean plants and affects the growth under N-starving condition) [Wang 2016]
Names used in Phytophthora sojae: AAT3 [Wang 2016]

Protein in Corynebacterium glutamicum ATCC 13032: studied in [Xu 2015a]; Cgl0240 (Q8NTR2) [Son 2016]
Substrates and products in Corynebacterium glutamicum ATCC 13032: L-aspartate + 2-oxoglutarate -> oxaloacetate + L-glutamate [Son 2016]

Protein in Advenella mimigardefordensis DPN7: aspC1 (W0PFQ7) [Andreessen 2017]
Natural substrates and products in Advenella mimigardefordensis DPN7: L-aspartate + 2-oxoglutarate -> oxaloacetate + L-glutamate [Andreessen 2017]
Substrates and products in Advenella mimigardefordensis DPN7: L-cysteine + 2-oxoglutarate -> 3-mercaptopyruvate + L-glutamate [Andreessen 2017]

Protein in Escherichia coli MG1655: aspC (P00509) [Andreessen 2017]
Natural substrates and products in Escherichia coli MG1655: L-aspartate + 2-oxoglutarate -> oxaloacetate + L-glutamate [Andreessen 2017]
Substrates and products in Escherichia coli MG1655: L-cysteine + 2-oxoglutarate -> 3-mercaptopyruvate + L-glutamate [Andreessen 2017]

Protein in Shimwellia blattae ATCC 33430: studied in [Andreessen 2017]
Natural substrates and products in Shimwellia blattae ATCC 33430: L-aspartate + 2-oxoglutarate -> oxaloacetate + L-glutamate [Andreessen 2017]
Substrates and products in Shimwellia blattae ATCC 33430: L-cysteine + 2-oxoglutarate -> 3-mercaptopyruvate + L-glutamate [Andreessen 2017]

Protein in Haloferax mediterranei R-4 / ATCC 33500: studied in [Muriana 1994, Muriana 1991]
Natural substrates and products in Haloferax mediterranei R-4 / ATCC 33500: L-aspartate + 2-oxoglutarate -> oxaloacetate + L-glutamate [Muriana 1994, Muriana 1991]

Protein in Bradyrhizobium japonicum 392: studied in [Ryan 1972]
Natural substrates and products in Bradyrhizobium japonicum 392: L-aspartate + 2-oxoglutarate -> oxaloacetate + L-glutamate [Ryan 1972]

Protein in Pseudoalteromonas haloplanktis TAC 125: studied in [Birolo 2000]
Natural substrates and products in Pseudoalteromonas haloplanktis TAC 125: L-aspartate + 2-oxoglutarate -> oxaloacetate + L-glutamate [Birolo 2000]

Protein in Spirodela polyrhiza SJ: studied in [Rakhmanova 2006b]
Substrates and products in Spirodela polyrhiza SJ: L-aspartate + 2-oxoglutarate <=> oxaloacetate + L-glutamate [Rakhmanova 2006b]

Protein in Roseobacter denitrificans OCh 114: studied in [Swingley 2007]
Names used in Roseobacter denitrificans OCh 114: aspartate aminotransferase [Swingley 2007]

Protein in Saccharolobus solfataricus MT-4 / DSM 5833: studied in [Arnone 1992b]
Substrates and products in Saccharolobus solfataricus MT-4 / DSM 5833: L-cysteine sulfinic acid + 2-oxoglutarate -> 2-oxo-3-sulfinopropionic acid + L-glutamate [Arnone 1992b]

Protein in Nostoc sp. PCC 7120: Q8YMS6, Q8YTF2, Q8YUK5, Q8YY14 [Xu 2015b]
Substrates and products in Nostoc sp. PCC 7120: L-aspartate + 2-oxoglutarate -> oxaloacetate + L-glutamate [Xu 2015b]

Protein in Schizosaccharomyces pombe 972: aat2 (O42652) [Jeong 2019]
Natural substrates and products in Schizosaccharomyces pombe 972: L-aspartate + 2-oxoglutarate <=> oxaloacetate + L-glutamate [Jeong 2019]

Protein in Saccharolobus solfataricus MT4: Q9UWM3 [Cubellis 1989]

Protein in Giardia intestinalis ATCC 50803: A8B1V5 [Abendroth 2015]

Protein in Trypanosoma brucei brucei 927 / 4 GUTat10.1 / TREU927: Tb11.02.2740 (Q385Q9) [Abendroth 2015]

Protein in Phytophthora sojae P6497: studied in [Wang 2016]

Protein in Escherichia coli BL21-DE3: A0A140ND68 [Luo 2017]

References:
[Blasco 1999] Blasco, J.; Puppo, J. Effect of heavy metals (Cu, Cd and Pb) on aspartate and alanine aminotransferase in Ruditapes philippinarum (Mollusca: Bivalvia) (1999), Comp. Biochem. Physiol. C, 122, 253-263.
[Lowe 1985] Lowe, P.N.; Rowe, A.F. Aspartate: 2-oxoglutarate aminotransferase from trichomonas vaginalis. Identity of aspartate aminotransferase and aromatic amino acid aminotransferase (1985), Biochem. J., 232, 689-695.
[Yagi 1985] Yagi, T.; Kagamiyama, H.; Nozaki, M.; Soda, K. Glutamate-aspartate transaminase from microorganisms (1985), Methods Enzymol., 113, 83-89.
[Muriana 1994] Muriana, F.J.G.; Alvarez-Ossorio, M.C.; Relimpio, A.M. Further thermal characterization of an aspartate aminotransferase from a halophilic organism (1994), Biochem. J., 298, 465-470.
[Yagi 1976] Yagi, T.; Toyosato, M.; Soda, K. Crystalline aspartate aminotransferase from Pseudomonas striata (1976), FEBS Lett., 61, 34-37.
[Ryan 1972] Ryan, E.; Bodley, F.; Fottrell, P.F. Purification and characterization of aspartate aminotransferases from soybean root nodules and Rhizobium japonicum (1972), Phytochemistry, 11, 957-963.
[Tanaka 1992] Tanaka, T.; Yamamoto, S.; Taniguchi, M.; Hayashi, H.; Kuramitsu, S.; Kagamiyama, H.; Oi, S. Further studies on aspartate aminotransferase of thermophilic methanogens by analysis of general properties, bound cofactors, and subunit structures (1992), J. Biochem., 112, 811-815.
[Sung 1990] Sung, M.H.; Tanizawa, K.; Tanaka, H.; Kuramitsu, S.; Kagamiyama, H.; Soda, K. Purification and characterization of thermostable aspartate aminotransferase from a thermophilic Bacillus species (1990), J. Bacteriol., 172, 1345-1351.
[Yagi 1979] Yagi, T.; Kagamiyama, H.; Motosugi, K.; Nozaki, M.; Soda, K. Crystallization and properties of aspartate aminotransferase from Escherichia coli B (1979), FEBS Lett., 100, 81-84.
[Lain-Guelbenzu 1990] Lain-Guelbenzu, B.; Munoz-Blanco, J.; Cardenas, J. Purification and properties of L-aspartate aminotransferase of Chlamydomonas reinhardtii (1990), Eur. J. Biochem., 188, 529-533.
[Tanaka 1990] Tanaka, T.; Tokuda, T.; Tachibana, A.; Taniguchi, M.; Oi, S. Purification and some properties of aspartate aminotransferase of Methanobacterium thermoformicicum SF-4 (1990), Agric. Biol. Chem., 54, 625-631.
[Muriana 1991] Muriana, F.J.G.; Alvarez-Ossorio, M.C.; Relimpio, A. Purification and characterization of aspartate aminotransferase from the halophile archaebacterium Haloferax mediterranei (1991), Biochem. J., 278, 149-154.
[Reed 1975] Reed, R.E.; Hess, J.L. Partial purification and characterization of aspartate aminotransferases from seedling oat leaves (1975), J. Biol. Chem., 250, 4456-4461.
[Okamoto 1996] Okamoto, A.; Kato, R.; Masui, R.; Yamagishi, A.; Oshima, T.; Kuramitsu, S. An aspartate aminotransferase from an extremely thermophilic bacterium, Thermus thermophilus HB8 (1996), J. Biochem., 119, 135-144.
[Nobe 1998] Nobe, Y.; Kawaguchi, S.; Ura, H.; Nakai, T.; Hirotsu, K.; Kato, R.; Kuramitsu, S. The novel substrate recognition mechanism utilized by aspartate aminotransferase of the extreme thermophile Thermus thermophilus HB8 (1998), J. Biol. Chem., 273, 29554-29564.
[Birolo 2000] Birolo, L.; Tutino, M.L.; Fontanella, B.; Gerday, C.; Mainolfi, K.; Pascarella, S.; Sannia, G.; Vinci, F.; Marino, G. Aspartate aminotransferase from the Antarctic bacterium Pseudoalteromonas haloplanktis TAC 125. Cloning, expression, properties, and molecular modelling (2000), Eur. J. Biochem., 267, 2790-2802.
[Adams 2005] Adams, B.; Lowpetch, K.; Thorndycroft, F.; Whyte, S.M.; Young, D.W. Stereochemistry of reactions of the inhibitor/substrates L- and D-beta-chloroalanine with beta-mercaptoethanol catalysed by L-aspartate aminotransferase and D-amino acid aminotransferase respectively (2005), Org. Biomol. Chem., 3, 3357-3364.
[Ktasura 2004] Ktasura, Y.; Shirouzu, M.; Yamaguchi, H.; Ishitani, R.; Nureki, O.; Kuramitsu, S.; Hayashi, H.; Yokoyama, S. Crystal structure of a putative aspartate aminotransferase belonging to subgroup IV (2004), Proteins Struct. Funct. Bioinform., 55, 487-492.
[Samsonova 2003] Samsonova, M.V.; Min'kova, N.O.; Lapteva, T.I.; Mikodina, E.V.; Filippovich, Y.B. Aspartate and alanine aminotransferases in early development of the keta (2003), Russ. J. Dev. Biol., 34, 14-18.
[Seetharamappa 2007] Seetharamappa, J.; Oke, M.; Liu, H.; McMahon, S.A.; Johnson, K.A.; Carter, L.; Dorward, M.; Zawadzki, M.; Overton, I.M.; van Niekirk, C.A.; Graham, S.; Botting, C.H.; Taylor, G.L.; White, M.F.; Barton, G.J.; Coote, P.J.; Naismith, J.H. Expression, purification, crystallization, data collection and preliminary biochemical characterization of methicillin-resistant Staphylococcus aureus Sar2028, an aspartate/tyrosine/phenylalanine pyridoxal-5-phosphate-dependent aminotransferase (2007), Acta Crystallogr. Sect. F, F63, 452-456.
[Rakhmanova 2006b] Rakhmanova, T.I.; Popova, T.N.; Semenikhina, A.V. Subcellular localization, purification, and some catalytic properties of aspartate aminotransferase from Spirodela polyrhiza (2006), Biol. Bull., 33, 347-352.
[Boutet 2005] Boutet, I.; Meistertzheim, A.L.; Tanguy, A.; Thebault, M.T.; Moraga, D. Molecular characterization and expression of the gene encoding aspartate aminotransferase from the Pacific oyster Crassostrea gigas exposed to environmental stressors (2005), Comp. Biochem. Physiol. C, 140, 69-78.
[Cubellis 1989] Cubellis, M.V.; Rozzo, C.; Nitti, G.; Arnone, M.I.; Marino, G.; Sannia, G. Cloning and sequencing of the gene coding for aspartate aminotransferase from the thermoacidophilic archaebacterium Sulfolobus solfataricus. (1989), Eur. J. Biochem., 186, 375-381.
[Swingley 2007] Swingley, W.D.; Sadekar, S.; Mastrian, S.D.; Matthies, H.J.; Hao J.; Ramos, H.; Acharya, C.R.; Conrad, A.L.; Taylor, H.L.; Dejesa, L.C.; Shah, M.K.; O'huallachain, M.E.; Lince, M.T.; Blankenship, R.E.; Beatty, J.T.; Touchman, J.W. The complete genome sequence of Roseobacter denitrificans reveals a mixotrophic rather than photosynthetic metabolism (2007), J. Bacteriol., 189, 683-690.
[Bourdelas 2009] Bourdelas, A.; Li, H.Y.; Carron, C.; Shi, D.L. Dynamic expression pattern of distinct genes in the presomitic and somitic mesoderm during Xenopus development (2009), Int. J. Dev. Biol., 53, 1075-1079.
[Mayer 2012] Mayer, J.; Denger, K.; Hollemeyer, K.; Schleheck, D.; Cook, A.M. (R)-Cysteate-nitrogen assimilation by Cupriavidus necator H16 with excretion of 3-sulfolactate: a patchwork pathway (2012), Arch. Microbiol., 194, 949-957.
[Sundareswaran 2010] Sundareswaran, V.R.; Singh, A.K.; Dube, S.; Shivaji, S. Aspartate aminotransferase is involved in cold adaptation in psychrophilic Pseudomonas syringae (2010), Arch. Microbiol., 192, 663-672.
[Arnone 1992b] Arnone, M.I.; Birolo, L.; Cubellis, M.V.; Nitti, G.; Marino, G.; Sannia, G. Expression of a hyperthermophilic aspartate aminotransferase in Escherichia coli (1992), Biochim. Biophys. Acta, 1160, 206-212.
[Saroj 2014] Saroj, D.; Singh, K.; Anant, A.; Biswal, B. Overexpression, purification, crystallization and structure determination of AspB, a putative aspartate aminotransferase from Mycobacterium tuberculosis (2014), Acta Crystallogr. Sect. F, 70, 928-932.
[Abendroth 2015] Abendroth, J.; Choi, R.; Wall, A.; Clifton, M.C.; Lukacs, C.M.; Staker, B.L.; Van Voorhis, W.; Myler, P.; Lorimer, D.D.; Edwards, T.E. Structures of aspartate aminotransferases from Trypanosoma brucei, Leishmania major and Giardia lamblia (2015), Acta crystallogr. Sect. F, 71, 566-571.
[Wang 2016] Wang, R.; Zhang, M.; Liu, H.; Xu, J.; Yu, J.; He, F.; Zhang, X.; Dong, S.; Dou, D. PsAAT3, an oomycete-specific aspartate aminotransferase, is required for full pathogenicity of the oomycete pathogen Phytophthora sojae (2016), Fungal Biol., 120, 620-630.
[Graindorge 2014] Graindorge, M.; Giustini, C.; Kraut, A.; Moyet, L.; Curien, G.; Matringe, M. Three different classes of aminotransferases evolved prephenate aminotransferase functionality in arogenate-competent microorganisms (2014), J. Biol. Chem., 289, 3198-3208.
[Luo 2017] Luo, C.; Lin, Q.; Lin, S.; Meng, C.; Wang, H. Cosynthesis of l-homophenylalanine and 2-phenylethanol by recombinant Saccharomyces cerevisiae expressing aspartate aminotransferase from Escherichia coli BL21(DE3) (2017), J. Biosci. Bioeng., 123, 1-7.
[Xu 2015a] Xu, J.; Zhang, J.; Guo, Y.; Zhang, W. Genetically modifying aspartate aminotransferase and aspartate ammonia-lyase affects metabolite accumulation in L-lysine producing strain derived from Corynebacterium glutamicum ATCC13032 (2015), J. Mol. Catal. B, 113, 82-89.
[Xu 2015b] Xu, X.; Gu, L.; He, P.; Zhou, R. Characterization of five putative aspartate aminotransferase genes in the N2-fixing heterocystous cyanobacterium Anabaena sp. strain PCC 7120 (2015), Microbiology, 161, 1219-1230.
[Son 2016] Son, H.; Kim, K. Structural insights into a novel class of aspartate aminotransferase from Corynebacterium glutamicum (2016), PLoS ONE, 11, e0158402.
[Thyagarajan 2015] Thyagarajan, R.; Keshav, V.; Narendrakumar, G.; Masilamani Selvam, M.; Rameshkumar, V. Effect of copper sulphate on aspartate aminotransferase (AST) and alanine aminotransferase (ALT) activity in freshwater fish Ariopsis seemanni (2015), Res. J. Pharm. Biol. Chem. Sci., 6, 1219-1224.
[Andreessen 2017] Andreessen, C.; Gerlt, V.; Steinbuechel, A. Conversion of cysteine to 3-mercaptopyruvic acid by bacterial aminotransferases (2017), Enzyme Microb. Technol., 99, 38-48 .
[Jansen 2020] Jansen, R.S.; Mandyoli, L.; Hughes, R.; Wakabayashi, S.; Pinkham, J.T.; Selbach, B.; Guinn, K.M.; Rubin, E.J.; Sacchettini, J.C.; Rhee, K.Y. Aspartate aminotransferase Rv3722c governs aspartate-dependent nitrogen metabolism in Mycobacterium tuberculosis (2020), Nat. Commun., 11, 1960 .
[Schlueter 2019] Schlueter, U.; Braeutigam, A.; Droz, J.M.; Schwender, J.; Weber, A.P.M. The role of alanine and aspartate aminotransferases in C4 photosynthesis (2019), Plant Biol., 21 Suppl 1, 64-76 .
[Jeong 2019] Jeong, S.Y.; Jin, H.; Chang, J.H. Crystal structure of L-aspartate aminotransferase from Schizosaccharomyces pombe (2019), PLoS ONE, 14, e0221975 .
[El Omari 2020] El Omari, R.; Ben Mrid, R.; Bouargalne, Y.; Nhiri, M. Prokaryotic-type aspartate aminotransferase in Sorghum leaves localization, distribution and potential role (2020), Russ. J. Plant Physiol., 67, 697-702 .